Organism: Pasteurella multocida (strain Pm70)

Sub-pathway: glutathione from L-cysteine and L-glutamate
Step 1 of 2: Glutathione biosynthesis bifunctional protein GshAB, gene gshAB (PM1048), UniProt Q9CM00, EC 6.3.2.2, 6.3.2.3
  L-cysteine + L-glutamate + ATP = gamma-L-glutamyl-L-cysteine + ADP + phosphate + H(+) [RHEA:13285]
  gamma-L-glutamyl-L-cysteine + glycine + ATP = glutathione + ADP + phosphate + H(+) [RHEA:13557]
  Cofactors: Mg(2+), Mn(2+)
  Function: Synthesizes glutathione from L-glutamate and L-cysteine via gamma-L-glutamyl-L-cysteine.
  Evidence for the pathway: by sequence model
Step 2 of 2: Glutathione biosynthesis bifunctional protein GshAB, gene gshAB (PM1048), UniProt Q9CM00, EC 6.3.2.2, 6.3.2.3
  L-cysteine + L-glutamate + ATP = gamma-L-glutamyl-L-cysteine + ADP + phosphate + H(+) [RHEA:13285]
  gamma-L-glutamyl-L-cysteine + glycine + ATP = glutathione + ADP + phosphate + H(+) [RHEA:13557]
  Cofactors: Mg(2+), Mn(2+)
  Evidence for the pathway: by sequence model

Pathway: glutathione biosynthesis (sulfur metabolism) in Pasteurella multocida (strain Pm70).
